Arginine and Proline Metabolism in Escherichia coli O157:H7 str. TW14359
Subsystem of iECSP_1301, a genome-scale metabolic model of Escherichia coli O157:H7 str. TW14359. It holds 41 reactions and 40 genes.

- S-Adenosyl-L-methionine + H+ -> S-Adenosylmethioninamine + CO2 in the cytosol. Adenosylmethionine decarboxylase (EC 4.1.1.50), encoded by speD.
- 1,5-Diaminopentane + S-Adenosylmethioninamine -> 5-Methylthioadenosine + H+ + N-3-aminopropyl-1,5-diaminopentane in the cytosol. Aminopropylcadaverine synthase (EC 2.5.1.16), encoded by speE.
- 5-Methylthioadenosine + H2O -> 5-Methylthio-D-ribose + Adenine in the cytosol. Methylthioadenosine nucleosidase (EC 3.2.2.9, 3.2.2.16), encoded by pfs.
- S-Adenosylmethioninamine + Putrescine -> 5-Methylthioadenosine + H+ + Spermidine in the cytosol. Spermidine synthase (EC 2.5.1.16), encoded by speE.
- ATP + Reduced glutathione + Spermidine -> ADP + Glutathionylspermidine + H+ + Phosphate in the cytosol. Glutathionylspermidine synthetase (EC 6.3.1.8, 6.3.1.9), encoded by gsp.
- Glutathionylspermidine + H2O -> Reduced glutathione + Spermidine in the cytosol. Glutathionylspermidine amidase (EC 3.5.1.-, 3.5.1.78), encoded by gsp.
- Acetyl-CoA + Spermidine -> N1-Acetylspermidine + CoA + H+ in the cytosol. Spermidine acetyltransferase (EC 2.3.1.57), encoded by speG.
- Acetyl-CoA + Spermidine -> CoA + H+ + N8-Acetylspermidine in the cytosol. Spermidine acetyltransferase (N8) (EC 2.6.1.29, 2.3.1.57), encoded by speG.
- H2O + L-Prolinylglycine -> Glycine + L-Proline in the cytosol. Aminopeptidase (pro-gly), encoded by pepA or pepD or pepB or pepN.
- FAD + L-Proline -> 1-Pyrroline-5-carboxylate + FADH2 + H+ in the cytosol. Proline dehydrogenase (EC 1.5.-.-, 1.5.99.8), encoded by putA.
- 1-Pyrroline-5-carboxylate + 2 H2O + NAD+ -> L-Glutamate + H+ + NADH in the cytosol. 1-pyrroline-5-carboxylate dehydrogenase (EC 1.5.1.12, 1.2.1.88), encoded by putA.
- Acetyl-CoA + L-Glutamate -> N-Acetyl-L-glutamate + CoA + H+ in the cytosol. N-acetylglutamate synthase (EC 2.3.1.1), encoded by argA.
- N-Acetyl-L-glutamate + ATP -> N-Acetyl-L-glutamyl 5-phosphate + ADP in the cytosol. Acetylglutamate kinase (EC 2.7.2.8), encoded by argB.
- N-Acetyl-L-glutamate 5-semialdehyde + NADP+ + Phosphate <-> N-Acetyl-L-glutamyl 5-phosphate + H+ + NADPH in the cytosol. N-acetyl-g-glutamyl-phosphate reductase (EC 1.2.1.38), encoded by argC.
- N2-Acetyl-L-ornithine + 2-Oxoglutarate <-> N-Acetyl-L-glutamate 5-semialdehyde + L-Glutamate in the cytosol. Acetylornithine transaminase (EC 2.6.1.11), encoded by astC or argD.
- N-Acetyl-L-glutamate 5-semialdehyde + H2O -> Acetate + L-Glutamate 5-semialdehyde in the cytosol. N-acetylornithine deacetylase, encoded by argE.
- L-Glutamate 5-semialdehyde -> 1-Pyrroline-5-carboxylate + H2O + H+ in the cytosol. L-glutamate 5-semialdehyde dehydratase (spontaneous), spontaneous (no gene).
- 1-Pyrroline-5-carboxylate + 2 H+ + NADPH -> NADP+ + L-Proline in the cytosol. Pyrroline-5-carboxylate reductase (EC 1.5.1.2), encoded by proC.
- ATP + L-Glutamate -> ADP + L-Glutamate 5-phosphate in the cytosol. Glutamate 5-kinase (EC 2.7.2.11), encoded by proB.
- L-Glutamate 5-phosphate + H+ + NADPH -> L-Glutamate 5-semialdehyde + NADP+ + Phosphate in the cytosol. Glutamate-5-semialdehyde dehydrogenase (EC 1.2.1.41), encoded by proA.
- 2-keto-4-methylthiobutyrate + L-Glutamate -> 2-Oxoglutarate + L-Methionine in the cytosol. 2-keto-4-methylthiobutyrate transamination (EC 2.6.1.57, 2.6.1.5), encoded by tyrB.
- 4-Aminobutanoate + 2-Oxoglutarate -> L-Glutamate + Succinic semialdehyde in the cytosol. 4-aminobutyrate transaminase (EC 2.6.1.19), encoded by gabT or puuE.
- H+ + NADH + Succinic semialdehyde <-> Gamma-hydroxybutyrate + NAD+ in the cytosol. Gamma-hydroxybutyrate dehydrogenase (NADH) (EC 1.1.1.61), encoded by yihU.
- H2O + NAD+ + Succinic semialdehyde -> 2 H+ + NADH + Succinate in the cytosol. Succinate-semialdehyde dehydrogenase (NAD) (EC 1.2.1.16, 1.2.1.24), encoded by yneI.
- H2O + NADP+ + Succinic semialdehyde -> 2 H+ + NADPH + Succinate in the cytosol. Succinate-semialdehyde dehydrogenase (NADP) (EC 1.2.1.79, 1.2.1.16), encoded by gabD or yneI.
- 2-Oxoglutarate + Putrescine -> 4-Aminobutanal + L-Glutamate in the cytosol. Putrescine Transaminase (EC 2.6.1.29, 2.6.1.82), encoded by ygjG.
- 4-Aminobutanal + H2O + NAD+ -> 4-Aminobutanoate + 2 H+ + NADH in the cytosol. Aminobutyraldehyde dehydrogenase (EC 1.2.1.19, 1.2.1.3, 1.2.1.-), encoded by ydcW.
- 2-Oxoglutarate + N2-Succinyl-L-ornithine -> L-Glutamate + N2-Succinyl-L-glutamate 5-semialdehyde in the cytosol. Succinylornithine transaminase (EC 2.6.1.81), encoded by astC.
- H2O + NAD+ + N2-Succinyl-L-glutamate 5-semialdehyde -> 2 H+ + NADH + N2-Succinyl-L-glutamate in the cytosol. Succinylglutamic semialdehyde dehydrogenase (EC 1.2.1.71), encoded by astD.
- H2O + N2-Succinyl-L-glutamate -> L-Glutamate + Succinate in the cytosol. Succinylglutamate desuccinylase (EC 3.5.1.96), encoded by astE.
- N2-Acetyl-L-ornithine + H2O -> Acetate + Ornithine in the cytosol. Acetylornithine deacetylase (EC 3.5.1.16, 3.5.1.14), encoded by argE.
- Carbamoyl phosphate + Ornithine <-> L-Citrulline + H+ + Phosphate in the cytosol. Ornithine carbamoyltransferase (EC 2.1.3.3), encoded by argI.
- L-Aspartate + ATP + L-Citrulline -> AMP + N(omega)-(L-Arginino)succinate + H+ + Diphosphate in the cytosol. Argininosuccinate synthase (EC 6.3.4.5), encoded by argG.
- N(omega)-(L-Arginino)succinate <-> L-Arginine + Fumarate in the cytosol. Argininosuccinate lyase (EC 4.3.2.1), encoded by argH.
- L-Arginine + H+ -> Agmatine + CO2 in the cytosol. Arginine decarboxylase (EC 4.1.1.19), encoded by adiA.
- Agmatine + H2O -> Putrescine + Urea in the cytosol. Agmatinase (EC 3.5.3.11), encoded by speB.
- L-Arginine + Succinyl-CoA -> CoA + H+ + N2-Succinyl-L-arginine in the cytosol. Arginine succinyltransferase (EC 2.3.1.109), encoded by astA.
- 2 H2O + 2 H+ + N2-Succinyl-L-arginine -> CO2 + 2 Ammonium + N2-Succinyl-L-ornithine in the cytosol. Succinylarginine dihydrolase (EC 3.5.3.23), encoded by astB.
- H+ + Ornithine -> CO2 + Putrescine in the cytosol. Ornithine Decarboxylase (EC 4.1.1.17), encoded by speC.
- L-Arginine + H+ -> Agmatine + CO2 in the periplasm. Arginine decarboxylase (EC 4.1.1.19), encoded by speA.
- 2 ATP + L-Glutamine + H2O + Bicarbonate -> 2 ADP + Carbamoyl phosphate + L-Glutamate + 2 H+ + Phosphate in the cytosol. Carbamoyl-phosphate synthase (glutamine-hydrolysing) (EC 6.3.5.5), encoded by carA and carB.